Pathway figure: AhR-induced cyclooxygenase (COX) 2/PGE2/EP4 has differential effects in anti-viral cells vs
Paper: Aryl Hydrocarbon Receptor Role in Co-Ordinating SARS-CoV-2 Entry and Symptomatology: Linking Cytotoxicity Changes in COVID-19 and Cancers; Modulation by Racial Discrimination Stress. George Anderson, et al. Biology (Basel). 2020 Sep;9(9):249. PMC7564943, F6
Candidate Homo sapiens genes, from OCR of the figure and alias matching: AHR, BMAL1, PDC, MT-CO2

Caption: AhR-induced cyclooxygenase (COX) 2/PGE2/EP4 has differential effects in anti-viral cells vs. cells of the ‘cytokine storm’. Levels of acetyl-CoA may be significant determinants of AhR effects via the COX2/PGE2/EP4 pathway via acetyl-CoA using sphingosine from sphingosine kinase (SphK) to produce N-acetyl-sphingosine (N-ASph), which, like aspirin, acetylates and inhibits COX2. Acetyl-CoA, as a co-substrate for AANAT, also increases melatonin, which also inhibits this AhR-driven pathway. As such, acetyl-CoA may act to co-ordinate N-ASph and melatonin production and effects, with their differential consequences in NK cells and CD8+ t cells vs. macrophages, neutrophils, and mast cells. This would suggest that variations in acetyl-CoA in these cells will determine their differential activation in SARS-CoV-2 infection, as well as in cancers. The suppression of melatonin by the AhR in all of these cell types will contribute to their dysregulation in SARS-CoV-2 infection, whilst the suppression of pineal melatonin, via a decrease in Bmal1-induced PDC and therefore acetyl-CoA production, will be important in driving the dysregulated immune response in the aged population as well as in those with high-risk, pre-existent medical conditions. N-ASph can also increase SPMs in macrophages, which, along with autocrine melatonin, switches activated macrophages to a more quiescent phagocytic phenotype.
